Reaction: Pelargonidin + 3 H(+) + 2 NADPH = 2 NADP(+) + (-)-epiafzelechin
Mass and charge balanced.
Compounds:
- Pelargonidin (MNXM1369124; seedM:cpd03501), C15H9O5, charge -1, SMILES O=C1C=C([O-])C2=CC(=O)C(C3=CC=C(O)C=C3)OC2=C1
- H(+) (MNXM1; mnx:PROTON), H, charge 1, SMILES [H+]
- NADPH (MNXM738702; chebi:57783), C21H26N7O17P3, charge -4, SMILES NC(=O)C1=CN([C@@H]2O[C@H](COP(=O)([O-])OP(=O)([O-])OC[C@H]3O[C@@H](N4C=NC5=C4N=CN=C5N)[C@H](OP(=O)([O-])[O-])[C@@H]3O)[C@@H](O)[C@H]2O)C=CC1
- NADP(+) (MNXM5; chebi:58349), C21H25N7O17P3, charge -3, SMILES NC(=O)C1=CC=C[N+]([C@@H]2O[C@H](COP(=O)([O-])OP(=O)([O-])OC[C@H]3O[C@@H](N4C=NC5=C4N=CN=C5N)[C@H](OP(=O)([O-])[O-])[C@@H]3O)[C@@H](O)[C@H]2O)=C1
- (-)-epiafzelechin (MNXM6488; chebi:31028), C15H14O5, charge 0, SMILES OC1=CC=C([C@H]2OC3=CC(O)=CC(O)=C3C[C@H]2O)C=C1

The same reaction in each source database:
- ModelSEED: 2 NADP + epi-Afzelechin = 2 NADPH + 2 H+ + Pelargonidin

Names: flavan-3-ol:NADP+ oxidoreductase; AtANR; MtANR; R06541; anthocyanidin reductase; flavan-3-ol:NAD(P)+ oxidoreductase; anthocyanidin reductase [(2R,3R)-flavan-3-ol-forming]
EC numbers: 1.3.1.77 (anthocyanidin reductase [(2R,3R)-flavan-3-ol-forming])
Source identifiers: ModelSEED rxn11670
MetaNetX MNXR195932
